EC 1.14.13.35: anthranilate 3-monooxygenase (deaminating)

Reaction catalysed:
- anthranilate + NADPH + O2 + 2 H(+) = 2,3-dihydroxybenzoate + NH4(+) + NADP(+)
Other names: anthranilate 2,3-hydroxylase (deaminating); anthranilate hydroxylase
Comments:
- The enzyme from Aspergillus niger is an iron protein; that from the yeast Trichosporon cutaneum is a flavoprotein (FAD).
- Formerly EC 1.14.12.2.
Class: Oxidoreductases (EC 1.-.-.-) > Acting on paired donors, with incorporation or reduction of molecular oxygen. The oxygen incorporated need not be derived from O2 (EC 1.14.-.-) > With NADH or NADPH as one donor, and incorporation of one atom of oxygen (EC 1.14.13.-)
Rhea reactions: anthranilate + NADPH + O2 + 2 H(+) = 2,3-dihydroxybenzoate + NH4(+) + NADP(+) (RHEA:21236)
